Organism: Methanobrevibacter smithii (strain ATCC 35061 / DSM 861 / OCM 144 / PS)

Sub-pathway: AMP from IMP
Step 1 of 2: Adenylosuccinate synthetase, gene purA (Msm_1468), UniProt A5UN95, EC 6.3.4.4
  IMP + L-aspartate + GTP = N(6)-(1,2-dicarboxyethyl)-AMP + GDP + phosphate + 2 H(+) [RHEA:15753]
  Cofactors: Mg(2+)
  Location: Cytoplasm
  Evidence for the pathway: by sequence model

Pathway: AMP biosynthesis via de novo pathway (purine metabolism) in Methanobrevibacter smithii (strain ATCC 35061 / DSM 861 / OCM 144 / PS).
